MNXR166615: reaction in the MetaNetX namespace

Reaction: UDP (MNXM1102128) + H(+) (MNXM1) + alpha-D-Glc-(1->3)-[alpha-D-Gal-(1->6)]-alpha-D-Glc-(1->3)-[L-alpha-D-Hep-(1->7)]-4-O-PO3(2-)-L-alpha-D-Hep-(1->3)-4-O-PO3(2-)-L-alpha-D-Hep-(1->5)-[alpha-Kdo-(2->4)]-alpha-Kdo-(2->6)-lipid A (MNXM734805) = UDP-alpha-D-glucose (MNXM1364019) + alpha-D-Gal-(1->6)-alpha-D-Glc-(1->3)-[L-alpha-D-Hep-(1->7)]-4-O-PO3(2-)-L-alpha-D-Hep-(1->3)-4-O-PO3(2-)-L-alpha-D-Hep-(1->5)-[alpha-Kdo-(2->4)]-alpha-Kdo-(2->6)-lipid A (MNXM3601)
Mass and charge balanced.

The same reaction in each source database:
- Rhea 30003: alpha-D-Gal-(1->6)-alpha-D-Glc-(1->3)-[L-alpha-D-Hep-(1->7)]-4-O-PO3(2-)-L-alpha-D-Hep-(1->3)-4-O-PO3(2-)-L-alpha-D-Hep-(1->5)-[alpha-Kdo-(2->4)]-alpha-Kdo-(2->6)-lipid A + UDP-alpha-D-glucose = alpha-D-Glc-(1->3)-[alpha-D-Gal-(1->6)]-alpha-D-Glc-(1->3)-[L-alpha-D-Hep-(1->7)]-4-O-PO3(2-)-L-alpha-D-Hep-(1->3)-4-O-PO3(2-)-L-alpha-D-Hep-(1->5)-[alpha-Kdo-(2->4)]-alpha-Kdo-(2->6)-lipid A + UDP + H(+)
